Type: protein
Organism: Homo sapiens

Targets:
[this protein] up-regulates the activity of GNA11 by binding. PMID 35302493
[this protein] up-regulates the activity of GNA14 by binding. PMID 35302493
[this protein] up-regulates the activity of GNA15 by binding. PMID 37742189, PMID 35302493
[this protein] up-regulates the activity of GNAI1 by binding. PMID 35302493
[this protein] up-regulates the activity of GNAI2 by binding. PMID 35302493
[this protein] up-regulates the activity of GNAL by binding. PMID 31160049
[this protein] up-regulates the activity of GNAO1 by binding. PMID 35302493, PMID 37742189
[this protein] up-regulates the activity of GNAQ by binding. PMID 37742189, PMID 35302493, PMID 31160049
[this protein] up-regulates the activity of GNAS by binding. PMID 31160049
[this protein] up-regulates the activity of GNAZ by binding. PMID 35302493

Regulator: AVPR1A
Identifier: P37288
Protein name: Vasopressin V1a receptor